Other reactions (part 15 of 36)

ModelSEED model template for human. Each reaction is followed by the functional roles that bring it into a model.

Acetyl-CoA + 2-methyl-1-butanol <=> CoA + 2-methylbutyl acetate (rxn13369; gapfilling)
Acetyl-CoA + Isobutyl alcohol <=> CoA + isobutyl acetate (rxn13370; gapfilling)
Acetyl-CoA + 2-phenylethanol <=> CoA + Phenethyl acetate (rxn13371; gapfilling)
Pyruvate + H+ + Acetaldehyde <=> CO2 + ACTN (rxn13394; gapfilling)
NADH + O2 + H+ + Supraene <=> H2O + NAD + Squalene 2,3-oxide (rxn13399; gapfilling)
L-Tyrosine + 10-Formyltetrahydrofolate <=> H+ + Tetrahydrofolate + N-Formyl-L-tyrosine (rxn13410; gapfilling)
2 H2O + UTP <=> 2 Phosphate + 2 H+ + UMP (rxn13414; gapfilling)
NAD + 3-Hydroxy-2-methyl-butyryl-CoA <=> NADH + 2 H+ + 2-Methylacetoacetyl-CoA (rxn13419; gapfilling)
H2O + H+ + Crotonyl-CoA <=> 3-Hydroxybutyryl-CoA (rxn13420; gapfilling)
NAD + 3-Hydroxybutyryl-CoA <=> NADH + 2 H+ + Acetoacetyl-CoA (rxn13421; gapfilling)
NAD + 3-Hydroxyisobutyrate <=> NADH + H+ + R-Methylmalonate-semialdehyde (rxn13422; gapfilling)
CO2 + Hexacosanoyl-CoA <=> H+ + carboxy hexacosanoyl-CoA (rxn13423; gapfilling)
H2O + Methyl-isoaconitate <=> Methylisocitrate (rxn13424; gapfilling)
H+ + 1-hexadecanoyl-sn-glycerol 3-phosphate + 10methyl stearyoyl-ACP <=> ACP + 1-2-sn-glycerol-3-phosphate-C16-C19 (rxn13425; gapfilling)
H+ + 1-Acyl-sn-glycerol 3-phosphate (branched C19:0) + 10methyl stearyoyl-ACP <=> ACP + 1-2-sn-glycerol-3-phosphate-C19-C19 (rxn13426; gapfilling)
Acetyl-CoA + H+ + Butyrate <=> Acetate + Butyrate-Coa (rxn13427; gapfilling)
NAD + Butyrate-Coa <=> NADH + 2 H+ + Crotonyl-CoA (rxn13429; gapfilling)
H2O + cdp diacylglycerol (C16:0, C19:0) <=> CMP + H+ + 1-2-sn-glycerol-3-phosphate-C16-C19 (rxn13430; gapfilling)
H2O + cdp diacylglycerol (C19:0, C19:0) <=> CMP + H+ + 1-2-sn-glycerol-3-phosphate-C19-C19 (rxn13431; gapfilling)
NADPH + H+ + Malonyl-acyl-carrierprotein- + docosanoyl-ACP <=> H2O + NADP + CO2 + ACP + cis-21-tetracosanoyl-ACP (rxn13432; gapfilling)
NADPH + H+ + Malonyl-acyl-carrierprotein- + eicosanoyl-ACP <=> H2O + NADP + CO2 + ACP + cis-19-docosanoyl-ACP (rxn13433; gapfilling)
NADPH + H+ + Malonyl-acyl-carrierprotein- + cis-21-C38oyl-ACP <=> H2O + NADP + CO2 + ACP + cis-21-cis-37--C38oyl-ACP (rxn13434; gapfilling)
NADPH + H+ + Malonyl-acyl-carrierprotein- + cis-19-C40oyl-ACP <=> H2O + NADP + CO2 + ACP + cis-19-cis-39-C42oyl-ACP (rxn13435; gapfilling)
NADPH + H+ + Malonyl-acyl-carrierprotein- + cis-19-C42oyl-ACP <=> H2O + NADP + CO2 + ACP + cis-19-cis-41-C44oyl-ACP (rxn13436; gapfilling)
NADPH + H+ + Malonyl-acyl-carrierprotein- + cis-C38oyl-ACP <=> H2O + NADP + CO2 + ACP + cis-19-cis-37-C38oyl-ACP (rxn13437; gapfilling)
L-Inositol + CDP-1,2-dihexadecanoylglycerol <=> CMP + H+ + phosphatidyl-1D-myo-inositol-C160 (rxn13438; gapfilling)
2 S-Adenosyl-L-methionine + cis-21-cis-37--C52oyl-ACP <=> 2 S-Adenosyl-homocysteine + 2 H+ + alpha-meroacyl-1-ACP-2-cyclopropane-rings (rxn13441; gapfilling)
S-Adenosyl-L-methionine + cis-21-cis-37--C52oyl-ACP <=> S-Adenosyl-homocysteine + H+ + alpha-meroacyl-3-ACP-2-cyclopropane-rings (rxn13442; gapfilling)
S-Adenosyl-L-methionine + keto-meroacid-3-ACP <=> S-Adenosyl-homocysteine + H+ + cis-cyclopropane-keto-meroacid-1-ACP (rxn13443; gapfilling)
S-Adenosyl-L-methionine + cis-37-C58oyl-ACP <=> S-Adenosyl-homocysteine + H+ + cis-cyclopropane-methoxy-meroacid-1-ACP (rxn13444; gapfilling)
S-Adenosyl-L-methionine + 19-keto-cis-39-C59oyl-ACP <=> S-Adenosyl-homocysteine + H+ + trans-cyclopropane-keto-meroacid-1-ACP (rxn13445; gapfilling)
S-Adenosyl-L-methionine + cis-37-C60oyl-ACP <=> S-Adenosyl-homocysteine + H+ + trans-cyclopropane-methoxy-meroacid-1-ACP (rxn13446; gapfilling)
CTP + 1-2-sn-glycerol-3-phosphate-C16-C19 <=> PPi + cdp diacylglycerol (C16:0, C19:0) (rxn13447; gapfilling)
CTP + 1-2-sn-glycerol-3-phosphate-C19-C19 <=> PPi + cdp diacylglycerol (C19:0, C19:0) (rxn13448; gapfilling)
H2O + H+ + Tiglyl-CoA <=> 3-Hydroxy-2-methyl-butyryl-CoA (rxn13450; gapfilling)
NADH + NADPH + 2 H+ + Malonyl-acyl-carrierprotein- + eicosanoyl-ACP <=> H2O + NAD + NADP + CO2 + ACP + docosanoyl-ACP (rxn13451; gapfilling)
9 NADH + 9 NADPH + 18 H+ + 9 Malonyl-acyl-carrierprotein- + cis-19-docosanoyl-ACP <=> 9 H2O + 9 NAD + 9 NADP + 9 CO2 + 9 ACP + cis-19-C40oyl-ACP (rxn13452; gapfilling)
10 NADH + 10 NADPH + 20 H+ + 10 Malonyl-acyl-carrierprotein- + cis-19-docosanoyl-ACP <=> 10 H2O + 10 NAD + 10 NADP + 10 CO2 + 10 ACP + cis-19-C42oyl-ACP (rxn13453; gapfilling)
8 NADH + 8 NADPH + 16 H+ + 8 Malonyl-acyl-carrierprotein- + cis-19-docosanoyl-ACP <=> 8 H2O + 8 NAD + 8 NADP + 8 CO2 + 8 ACP + cis-C38oyl-ACP (rxn13454; gapfilling)
7 NADH + 7 NADPH + 14 H+ + 7 Malonyl-acyl-carrierprotein- + cis-21-tetracosanoyl-ACP <=> 7 H2O + 7 NAD + 7 NADP + 7 CO2 + 7 ACP + cis-21-C38oyl-ACP (rxn13455; gapfilling)
7 NADH + 7 NADPH + 14 H+ + 7 Malonyl-acyl-carrierprotein- + cis-19-cis-39-C42oyl-ACP <=> 7 H2O + 7 NAD + 7 NADP + 7 CO2 + 7 ACP + cis-19-cis-39-C56oyl-ACP (rxn13456; gapfilling)
6 NADH + 6 NADPH + 12 H+ + 6 Malonyl-acyl-carrierprotein- + cis-19-cis-41-C44oyl-ACP <=> 6 H2O + 6 NAD + 6 NADP + 6 CO2 + 6 ACP + cis-19-cis-41-C56oyl-ACP (rxn13457; gapfilling)
8 NADH + 8 NADPH + 16 H+ + 8 Malonyl-acyl-carrierprotein- + cis-19-cis-37-C38oyl-ACP <=> 8 H2O + 8 NAD + 8 NADP + 8 CO2 + 8 ACP + cis-19-cis-37-C56oyl-ACP (rxn13458; gapfilling)
6 NADH + 6 NADPH + 12 H+ + 6 Malonyl-acyl-carrierprotein- + cis-21-cis-37--C38oyl-ACP <=> 6 H2O + 6 NAD + 6 NADP + 6 CO2 + 6 ACP + cis-21-cis-37--C52oyl-ACP (rxn13459; gapfilling)
8 NADH + 8 NADPH + 16 H+ + 8 Malonyl-acyl-carrierprotein- + cis-19-cis-39-C42oyl-ACP <=> 8 H2O + 8 NAD + 8 NADP + 8 CO2 + 8 ACP + cis-19-cis-39-C58oyl-ACP (rxn13460; gapfilling)
9 NADH + 9 NADPH + 18 H+ + 9 Malonyl-acyl-carrierprotein- + cis-19-cis-37-C38oyl-ACP <=> 9 H2O + 9 NAD + 9 NADP + 9 CO2 + 9 ACP + cis-19-cis-37-C58oyl-ACP (rxn13461; gapfilling)
S-Adenosyl-L-methionine + 19-keto-cis-41-C57oyl-ACP <=> S-Adenosyl-homocysteine + H+ + keto-meroacid-2-ACP (rxn13479; gapfilling)
S-Adenosyl-L-methionine + cis-41-C58oyl-ACP <=> S-Adenosyl-homocysteine + H+ + methoxy-meroacyl-ACP-2 (rxn13480; gapfilling)
H2O + S-Adenosyl-L-methionine + cis-19-cis-39-C56oyl-ACP <=> S-Adenosyl-homocysteine + H+ + cis-39-C57oyl-ACP (rxn13481; gapfilling)
H2O + S-Adenosyl-L-methionine + cis-19-cis-41-C56oyl-ACP <=> S-Adenosyl-homocysteine + H+ + cis-41-C57oyl-ACP (rxn13482; gapfilling)
NAD + cis-39-C57oyl-ACP <=> NADH + H+ + keto-meroacid-3-ACP (rxn13483; gapfilling)
NAD + cis-41-C57oyl-ACP <=> NADH + H+ + 19-keto-cis-41-C57oyl-ACP (rxn13484; gapfilling)
H2O + S-Adenosyl-L-methionine + cis-19-cis-39-C58oyl-ACP <=> S-Adenosyl-homocysteine + H+ + cis-39-C59oyl-ACP (rxn13485; gapfilling)
NAD + cis-39-C59oyl-ACP <=> NADH + H+ + 19-keto-cis-39-C59oyl-ACP (rxn13486; gapfilling)
Methyl-Citrate <=> H2O + Methyl-isoaconitate (rxn13488; gapfilling)
H2O + Oxaloacetate + Propionyl-CoA <=> CoA + H+ + Methyl-Citrate (rxn13489; gapfilling)
H2O + S-Adenosyl-L-methionine + cis-19-cis-37-C56oyl-ACP <=> S-Adenosyl-homocysteine + H+ + cis-37-C57oyl-ACP (rxn13490; gapfilling)
S-Adenosyl-L-methionine + cis-37-C57oyl-ACP <=> S-Adenosyl-homocysteine + H+ + cis-37-C58oyl-ACP (rxn13491; gapfilling)
S-Adenosyl-L-methionine + cis-41-C57oyl-ACP <=> S-Adenosyl-homocysteine + H+ + cis-41-C58oyl-ACP (rxn13492; gapfilling)
S-Adenosyl-L-methionine + cis-39-C57oyl-ACP <=> S-Adenosyl-homocysteine + H+ + cis-39-C58oyl-ACP (rxn13493; gapfilling)
H2O + S-Adenosyl-L-methionine + cis-19-cis-37-C58oyl-ACP <=> S-Adenosyl-homocysteine + H+ + cis-37-C59oyl-ACP (rxn13494; gapfilling)
S-Adenosyl-L-methionine + cis-37-C59oyl-ACP <=> S-Adenosyl-homocysteine + H+ + cis-37-C60oyl-ACP (rxn13495; gapfilling)
NAD + CoA + R-Methylmalonate-semialdehyde <=> NADH + CO2 + Propionyl-CoA (rxn13496; gapfilling)
H2O + phosphatidyl-1D-myo-inositol-C160 <=> H+ + Inositol 1-phosphate + 1,2-Diacyl-sn-glycerol dihexadecanoyl (rxn13518; gapfilling)
GDP-mannose + DMAPP <=> GDP + Polyprenyl-mannose (rxn13530; gapfilling)
H2O + 5'-Deoxyadenosine <=> Adenine + 5-Deoxy-D-ribose (rxn13649; gapfilling)
NAD + Isovaleryl-CoA <=> NADH + H+ + Dimethylacryloyl-CoA (rxn13659; gapfilling)
S-Adenosyl-L-methionine + 2dmmq7 <=> S-Adenosyl-homocysteine + H+ + Menaquinone 7 (rxn13661; gapfilling)
S-Adenosyl-L-methionine + Menaquinone 7 <=> S-Adenosyl-homocysteine + H+ + methylmenaquinone 7 (rxn13662; gapfilling)
6 NADPH + 6 H+ + 3 Malonyl-acyl-carrierprotein- + Iso-C7:0 ACP <=> 3 H2O + 6 NADP + 3 CO2 + 3 ACP + Iso-C13:0 ACP (rxn13666; gapfilling)
8 NADPH + 8 H+ + 4 Malonyl-acyl-carrierprotein- + Iso-C6:0 ACP <=> 4 H2O + 8 NADP + 4 CO2 + 4 ACP + Iso-C14:0 ACP (rxn13667; gapfilling)
8 NADPH + 8 H+ + 4 Malonyl-acyl-carrierprotein- + Iso-C7:0 ACP <=> 4 H2O + 8 NADP + 4 CO2 + 4 ACP + iso-C15:0 ACP (rxn13668; gapfilling)
10 NADPH + 10 H+ + 5 Malonyl-acyl-carrierprotein- + Fatty Acid (n-C5:0 ACP) <=> 5 H2O + 10 NADP + 5 CO2 + 5 ACP + pentadecanoyl-ACP (n-C15:0ACP) (rxn13669; gapfilling)
10 NADPH + 10 H+ + 5 Malonyl-acyl-carrierprotein- + Iso-C6:0 ACP <=> 5 H2O + 10 NADP + 5 CO2 + 5 ACP + Iso-C16:0 ACP (rxn13671; gapfilling)
10 NADPH + 10 H+ + 5 Malonyl-acyl-carrierprotein- + Iso-C7:0 ACP <=> 5 H2O + 10 NADP + 5 CO2 + 5 ACP + Iso-C17:0 ACP (rxn13672; gapfilling)
12 NADPH + 12 H+ + 6 Malonyl-acyl-carrierprotein- + Fatty Acid (n-C5:0 ACP) <=> 6 H2O + 12 NADP + 6 CO2 + 6 ACP + heptadecanoyl-ACP (n-C17:0ACP) (rxn13673; gapfilling)
S-Dihydroorotate + Menaquinone 7 <=> Orotate + mql7 (rxn13690; gapfilling)
S-Dihydroorotate + methylmenaquinone 7 <=> Orotate + methymenaquinol 7 (rxn13691; gapfilling)
Dodecanoyl-ACP + Kdo8N-lipid IV(A) <=> ACP + Kdo8N-lipid IV(A) with laurate (rxn13695; gapfilling)
Myristoyl-ACP + Kdo8N-lipid IV(A) with laurate <=> ACP + Kdo8N-lipid (A) (rxn13696; gapfilling)
Glycerol-3-phosphate + methylmenaquinone 7 <=> Glycerone-phosphate + methymenaquinol 7 (rxn13709; gapfilling)
Butyryl-CoA + 4-Hydroxybutanoate <=> Butyrate + 4-Hydroxybutyryl-CoA (rxn13713; gapfilling)
D-Lactate + Menaquinone 7 <=> Pyruvate + mql7 (rxn13717; gapfilling)
D-Lactate + methylmenaquinone 7 <=> Pyruvate + methymenaquinol 7 (rxn13718; gapfilling)
L-Lactate + Menaquinone 7 <=> Pyruvate + mql7 (rxn13719; gapfilling)
L-Lactate + methylmenaquinone 7 <=> Pyruvate + methymenaquinol 7 (rxn13720; gapfilling)
NADH + H+ + methylmenaquinone 7 <=> NAD + methymenaquinol 7 (rxn13728; gapfilling)
L-Aspartate + Menaquinone 7 <=> Iminoaspartate + mql7 (rxn13760; gapfilling)
L-Aspartate + methylmenaquinone 7 <=> Iminoaspartate + methymenaquinol 7 (rxn13761; gapfilling)
Isopentenyl phosphate <=> DMAP (rxn13773; gapfilling)
DMAP <=> Phosphate + Isoprene (rxn13774; gapfilling)
Formate + Oxidizedferredoxin <=> CO2 + H+ + Reducedferredoxin (rxn13775; gapfilling)
H2O + O2 + 1,3-Propanediamine <=> NH3 + H2O2 + H+ + 3-aminopropanaldehyde (rxn13786; gapfilling)
NADH + O2 + 2 H+ + phenazine-1-carboxylic acid <=> H2O + NAD + CO2 + 1-hydroxyphenazine (rxn13787; gapfilling)
H2O + NAD + 3-aminopropanaldehyde <=> NADH + H+ + beta-Alanine (rxn13795; gapfilling)
Pyridoxal phosphate + L-Glutamate <=> 2-Oxoglutarate + Pyridoxamine phosphate (rxn13803; gapfilling)
NAD + Palmitoyl-ACP <=> NADH + H+ + Hexadecenoyl-ACP (rxn13838; gapfilling)
2 H+ + R-3-hydroxypalmitoyl-acyl-carrierprotein- <=> H2O + Hexadecenoyl-ACP (rxn13840; gapfilling)
H+ + Anthranilate + 3-oxodecanoyl-acp <=> H2O + CO2 + ACP + 2-heptyl-4-quinolone (rxn13841; gapfilling)
HMA <=> H2O + Tetradecenoyl-ACP (rxn13846; gapfilling)
CoA + L-Threonine <=> Acetyl-CoA + Glycine + H2 (rxn13847; gapfilling)
NADH + 2 H+ + Tetradecenoyl-ACP <=> NAD + Myristoyl-ACP (rxn13850; gapfilling)
S-Adenosyl-L-methionine + 3-oxododecanoyl-acp <=> H+ + 5-Methylthioadenosine + ACP + N-(3-oxo-dodecanoyl)-L-homoserine lactone (rxn13855; gapfilling)
S-Adenosyl-L-methionine + Butyryl-ACP <=> H+ + 5-Methylthioadenosine + N-Butyryl-L-homoserine lactone + ACP (rxn13860; conditional)
ribose-5-phosphate <=> Formate + H+ + 3-4-dihydroxy-2-butanone4-phosphate (rxn13905; gapfilling)
H2O + FAD + Spermidine <=> 4-Aminobutanal + 1,3-Propanediamine + FADH2 (rxn13906; gapfilling)
Acetyl-ACP + UDP-N-acetyl-D-mannosamine (2NAc3N) acid <=> ACP + UDP-N-acetyl-D-manosamine (2NAc3NAc) acid (rxn13913; gapfilling)
O2 + FADH2 + 2-heptyl-4-quinolone <=> H2O + FAD + 2-heptyl-3-hydroxy-4-quinolone (rxn13925; gapfilling)
Cyanohydrin <=> HCN + R-CO-R' (rxn13959; gapfilling)
2 NADPH + 2 O2 + 2 H+ + L-Tyrosine <=> 3 H2O + 2 NADP + CO2 + (Z)-4-Hydroxyphenylacetaldehyde-oxime (rxn13966; conditional)
ATP + N-Acetyl-D-glucosamine <=> ADP + H+ + N-Acetyl-D-glucosamine1-phosphate (rxn13990; conditional)
H2O + NAD + L-Lysine <=> NADH + NH3 + H+ + Allysine (rxn14000; gapfilling)
Isopentenyldiphosphate + ditrans,pentacis-Octaprenyl diphosphate <=> PPi + ditrans,hexacis-Nonaprenyl diphosphate (rxn14011; conditional)
Isopentenyldiphosphate + Solanesyl diphosphate <=> PPi + all trans Decaprenyl diphosphate (rxn14012; conditional)
NADPH + O2 + H+ + 2 Flaviolin <=> 2 H2O + NADP + 3,3'-Biflaviolin (rxn14013; conditional)
  requires: biflaviolin synthase (EC 1.14.21.7)
Glycerol-3-phosphate + Q <=> Glycerone-phosphate + QH2 (rxn14017; conditional)
  requires: glycerol-3-phosphate dehydrogenase (EC 1.1.5.3)
2 NADP + Aniline + p-Amino-N,N-dimethylaniline <=> 2 NADPH + 2 H+ + Methyl yellow (rxn14023; conditional)
H2O + ADP-D-ribosyl-[dinitrogen reductase] <=> ADPribose + [Dinitrogen reductase] (rxn14034; conditional)
Amino acid + Aliphatic oxo acid <=> 2-Oxo acid + Homoamino acid (rxn14037; conditional)
Isopentenyldiphosphate + ditrans,tetracis-Heptaprenyl diphosphate <=> PPi + ditrans,pentacis-Octaprenyl diphosphate (rxn14040; conditional)
NADPH + O2 + H+ + 7alpha-Hydroxycholest-4-en-3-one <=> H2O + NADP + 4-Cholesten-7alpha,12alpha-diol-3-one (rxn14052; gapfilling)
NADP + L-Sorbosonate <=> NADPH + H+ + 2,5-diketo-D-gluconate (rxn14063; gapfilling)
NADPH + O2 + H+ + 2 Flaviolin <=> 2 H2O + NADP + 3,8'-Biflaviolin (rxn14083; conditional)
  requires: biflaviolin synthase (EC 1.14.21.7)
O2 + 2 o-Aminophenol <=> 2 H2O + 2 1,2-Benzoquinone monoimine (rxn14084; conditional)
  requires: o-aminophenol oxidase (EC 1.10.3.4)
H+ + Malonate + Acetyl-ACP <=> Acetate + Malonyl-acyl-carrierprotein- (rxn14087; conditional)
2 H2O + Geranylgeranyl diphosphate <=> PPi + Sclareol (rxn14096; conditional)
ADP + H+ + Sucrose <=> D-Fructose + ADPglucose (rxn14104; conditional)
NADPH + O2 + H+ + 3-Indoleacetaldoxime <=> H2O + NADP + IAOx N-oxide (rxn14107; gapfilling)
dTDP-4-oxo-2,6-dideoxy-D-glucose <=> dTDP-4-oxo-2,6-dideoxy-L-mannose (rxn14112; conditional)
FAD + GLCN <=> FADH2 + 2-Keto-D-gluconic acid (rxn14117; gapfilling)
Acetyl-CoA + Aniline <=> CoA + Acetanilide (rxn14131; gapfilling)
NADP + L-Idonate <=> NADPH + H+ + L-Sorbosonate (rxn14148; gapfilling)
NADP + GLCN <=> NADPH + H+ + 2-Keto-D-gluconic acid (rxn14160; gapfilling)
H2O + 2-Aminobut-2-enoate <=> NH3 + 2-Oxobutyrate (rxn14167; conditional)
H2O + Nitrite + 2 Cytochrome c3+ <=> H+ + 2 Cytochrome c2+ + Nitrate (rxn14173; conditional)
O2 + 2 Nitrite <=> 2 H+ + 2 Nitrate (rxn14184; gapfilling)
2 NADPH + 2 O2 + L-Phenylalanine + 2 H+ <=> 3 H2O + 2 NADP + CO2 + (Z)-Phenylacetaldehyde oxime (rxn14209; conditional)
ATP + 2-Keto-D-gluconic acid <=> ADP + H+ + 6-Phospho-2-dehydro-D-gluconate (rxn14220; gapfilling)
NADP + Hexadecanal <=> NADPH + H+ + Hexadecenal (rxn14226; gapfilling)
Glycerol-3-phosphate + Chinone <=> Glycerone-phosphate + Quinol (rxn14229; conditional)
  requires: glycerol-3-phosphate dehydrogenase (EC 1.1.5.3)
O2 + L-Dopa <=> 4,5-seco-Dopa (rxn14235; gapfilling)
Acetyl-CoA + D-Alanine <=> CoA + 2-Amino-4-oxopentanoate (rxn14242; conditional)
H2O + Dehydroalanine <=> NH3 + Pyruvate (rxn14245; conditional)
Homocysteine <=> H+ + H2S + 2-Aminobut-2-enoate (rxn14246; conditional)
NADPH + O2 + H+ + L-Cysteine + (Z)-Phenylacetaldehyde oxime <=> 2 H2O + NADP + S-(Phenylacetothiohydroximoyl)-L-cysteine (rxn14259; gapfilling)
NADPH + H+ + dTDP-3,4-dioxo-2,6-dideoxy-D-glucose <=> NADP + dTDP-4-oxo-2,6-dideoxy-D-glucose (rxn14275; gapfilling)
O2 + 2 L-Dopa <=> 2 NH3 + 2 3-(3,4-Dihydroxyphenyl)pyruvate (rxn14282; conditional)
NADP + 2-Keto-D-gluconic acid <=> NADPH + H+ + 2,5-diketo-D-gluconate (rxn14298; gapfilling)
NADH + H+ + 3-Sulfopyruvate <=> NAD + 3-Sulfolactate (rxn14302; conditional)
  requires: (R)-2-hydroxyacid dehydrogenase (EC 1.1.1.272)
dTDP-4-oxo-2,6-dideoxy-D-glucose <=> dTDP-4-oxo-2,6-dideoxy-L-glucose (rxn14314; gapfilling)
O2 + 2-Oxoglutarate + 5-Hydroxymethyluracil <=> H2O + CO2 + Succinate + 5-Formyluracil (rxn14323; conditional)
NADPH + O2 + H+ + L-Cysteine + (Z)-4-Hydroxyphenylacetaldehyde-oxime <=> 2 H2O + NADP + S-(Hydroxyphenylacetothiohydroximoyl)-L-cysteine (rxn14331; gapfilling)
Isopentenyldiphosphate + ditrans,dicis-Pentaprenyl diphosphate <=> PPi + ditrans,tricis-Hexaprenyl diphosphate (rxn14333; conditional)
Isopentenyldiphosphate + ditrans,tricis-Hexaprenyl diphosphate <=> PPi + ditrans,tetracis-Heptaprenyl diphosphate (rxn14334; conditional)
UDP-glucose + Thiohydroximate <=> UDP + H+ + Desulfoglucosinolate (rxn14355; conditional)
L-Methionine <=> MTTL + 2-Aminobut-2-enoate (rxn14359; conditional)
Nucleoside 5'-phosphate + 2-Deoxy-D-ribosyl-base <=> Deoxynucleoside 5'-phosphate + Nucleoside (rxn14373; gapfilling)
UDP-N-acetylglucosamine + Protein asparagine <=> UDP + H+ + 4-N-(N-Acetyl-D-glucosaminyl)-protein (rxn14380; conditional)
  requires: protein N-acetylglucosaminyltransferase (EC 2.4.1.94)
Glycerol-3-phosphate + Acyl-[acyl-carrier protein] => 1-Acyl-sn-glycerol 3-phosphate + ACP (rxn14401; gapfilling)
1-Acyl-sn-glycerol 3-phosphate + Acyl-[acyl-carrier protein] => 1,2-diacyl-sn-glycerol 3-phosphate + ACP (rxn14402; gapfilling)
H2O + NO + Cytochrome-C-red <=> H+ + Nitrite + Cytochrome-C-ox (rxn14428; gapfilling)
H2O + TRHL => 2 beta-D-Glucose (rxn15001; gapfilling)
2 1-O-Sinapoyl-beta-D-glucose <=> beta-D-Glucose + 1,2-Bis-O-sinapoyl-beta-D-glucoside (rxn15014; gapfilling)
2 1-O-Sinapoyl-beta-D-glucose <=> 1,2-Bis-O-sinapoyl-beta-D-glucoside + alpha-D-Glucose (rxn15015; gapfilling)
NAD + alpha-D-Glucose <=> NADH + H+ + Gluconolactone (rxn15024; gapfilling)
NADP + beta-D-Glucose <=> NADPH + H+ + D-Glucono-1,4-lactone (rxn15025; gapfilling)
NADP + alpha-D-Glucose <=> NADPH + H+ + D-Glucono-1,4-lactone (rxn15026; gapfilling)
O2 + beta-D-Glucose => H2O2 + 2-Dehydro-D-glucose (rxn15027; gapfilling)
O2 + alpha-D-Glucose => H2O2 + 2-Dehydro-D-glucose (rxn15028; gapfilling)
H2O + beta-D-Glucose 6-phosphate <=> Phosphate + beta-D-Glucose (rxn15029; gapfilling)
H2O + Glucose-1-phosphate <=> Phosphate + beta-D-Glucose (rxn15030; gapfilling)
beta-D-Glucose <=> D-Fructose (rxn15035; gapfilling)
H2O + 6-Acetyl-D-glucose => Acetate + H+ + beta-D-Glucose (rxn15036; gapfilling)
H2O + 6-Acetyl-D-glucose => Acetate + H+ + alpha-D-Glucose (rxn15037; gapfilling)
H2O + GDP-glucose => GDP + H+ + beta-D-Glucose (rxn15038; gapfilling)
H2O + GDP-glucose => GDP + H+ + alpha-D-Glucose (rxn15039; gapfilling)
Glucose-1-phosphate + Riboflavin <=> FMN + beta-D-Glucose (rxn15051; gapfilling)
Glucose-1-phosphate + Riboflavin <=> FMN + alpha-D-Glucose (rxn15052; gapfilling)
2-Oxoglutarate + Ornithine => H2O + L-Glutamate + H+ + 1-Pyrroline-5-carboxylate (rxn15055; gapfilling)
ITP + alpha-D-Glucose => H+ + IDP + alpha-D-Glucose 6-phosphate (rxn15058; gapfilling)
ITP + beta-D-Glucose => H+ + IDP + beta-D-Glucose 6-phosphate (rxn15059; gapfilling)
CTP + beta-D-Fructose 6-phosphate => H+ + CDP + beta-D-Fructose 1,6-bisphosphate (rxn15063; gapfilling)
UTP + beta-D-Fructose 6-phosphate => UDP + H+ + beta-D-Fructose 1,6-bisphosphate (rxn15065; gapfilling)
ITP + beta-D-Fructose 6-phosphate => H+ + IDP + beta-D-Fructose 1,6-bisphosphate (rxn15066; gapfilling)
NADP + D-glucitol 6-phosphate <=> NADPH + H+ + alpha-D-Glucose 6-phosphate (rxn15070; gapfilling)
NADP + D-glucitol 6-phosphate <=> NADPH + H+ + beta-D-Glucose 6-phosphate (rxn15071; gapfilling)
NADP + alpha-D-Glucose 6-phosphate <=> NADPH + H+ + 6-phospho-D-glucono-1-5-lactone (rxn15072; gapfilling)
H2O + Trehalose 6-phosphate => beta-D-Glucose + beta-D-Glucose 6-phosphate (rxn15074; gapfilling)
H2O + maltose-6-phosphate => beta-D-Glucose + beta-D-Glucose 6-phosphate (rxn15076; gapfilling)
H2O + cellobiose 6-phoshate => beta-D-Glucose + beta-D-Glucose 6-phosphate (rxn15078; gapfilling)
Glycerol-3-phosphate + alpha-D-Glucose <=> Glycerol + alpha-D-Glucose 6-phosphate (rxn15079; gapfilling)
Glycerol-3-phosphate + beta-D-Glucose <=> Glycerol + beta-D-Glucose 6-phosphate (rxn15080; gapfilling)
D-Fructose + beta-D-Glucose <=> Gluconolactone + Sorbitol (rxn15082; gapfilling)
D-Fructose + alpha-D-Glucose <=> Gluconolactone + Sorbitol (rxn15083; gapfilling)
ITP + D-Fructose => H+ + IDP + beta-D-Fructose 6-phosphate (rxn15084; gapfilling)
2 Phosphate + alpha-Maltose => H2O + 2 Glucose-1-phosphate (rxn15102; gapfilling)
2 Phosphate + Maltose => H2O + 2 Glucose-1-phosphate (rxn15103; gapfilling)
Glycerol => H2O + L-Lactaldehyde (rxn15106; gapfilling)
Glycerol => H2O + D-Lactaldehyde (rxn15107; gapfilling)
ATP + alpha-D-Ribose 5-phosphate => ADP + H+ + Ribose 1,5-bisphosphate (rxn15109; gapfilling)
Phosphate + ADPribose => ADP + H+ + alpha-D-Ribose 5-phosphate (rxn15111; gapfilling)
H2O + NADP + beta-D-Ribofuranose <=> NADPH + 2 H+ + D-Ribonate (rxn15117; gapfilling)
O2 + beta D-Galactose => H2O2 + D-galacto-Hexodialdose (rxn15134; gapfilling)
O2 + alpha-D-Galactose => H2O2 + D-galacto-Hexodialdose (rxn15135; gapfilling)
H2O + beta-Lactose => beta-D-Glucose + beta D-Galactose (rxn15136; gapfilling)
H2O + Melibiose => beta-D-Glucose + alpha-D-Galactose (rxn15138; gapfilling)
dATP + alpha-D-Glucose => H+ + dADP + alpha-D-Glucose 6-phosphate (rxn15148; gapfilling)
dATP + beta-D-Glucose => H+ + dADP + beta-D-Glucose 6-phosphate (rxn15149; gapfilling)
D-Fructose + dATP => H+ + dADP + beta-D-Fructose 6-phosphate (rxn15150; gapfilling)
H2O + NAD + N-Acetyl-beta-D-glucosamine <=> NADH + 2 H+ + N-Acetyl-D-glucosaminate (rxn15156; gapfilling)
H2O + O2 + N-Acetyl-beta-D-glucosamine => H2O2 + H+ + N-Acetyl-D-glucosaminate (rxn15157; gapfilling)
UDP-galactose + N-Acetyl-beta-D-glucosamine <=> UDP + H+ + N-Acetyllactosamine (rxn15159; gapfilling)
Citrate <=> D-threo-Isocitric acid (rxn15171; gapfilling)
Citrate <=> D-erythro-Isocitric acid (rxn15172; gapfilling)
ITP + alpha-D-Mannose => H+ + IDP + D-mannose-6-phosphate (rxn15175; gapfilling)
ITP + beta-D-Mannose => H+ + IDP + D-mannose-6-phosphate (rxn15176; gapfilling)
dATP + alpha-D-Mannose => H+ + dADP + D-mannose-6-phosphate (rxn15180; gapfilling)
dATP + beta-D-Mannose => H+ + dADP + D-mannose-6-phosphate (rxn15181; gapfilling)
alpha-Cellobiose + A <=> Cellobiose-1,5-lactone + AH2 (rxn15199; gapfilling)
beta-Cellobiose + A <=> Cellobiose-1,5-lactone + AH2 (rxn15200; gapfilling)
H2O + Cholesteryl-beta-D-glucoside => Cholesterol + beta-D-Glucose (rxn15207; gapfilling)
H2O + Cholesteryl-beta-D-glucoside => Cholesterol + alpha-D-Glucose (rxn15208; gapfilling)
Acetyl-CoA + alpha-Maltose => CoA + Acetyl-maltose (rxn15223; gapfilling)
Acetyl-CoA + Maltose => CoA + Acetyl-maltose (rxn15224; gapfilling)
Maltose <=> TRHL (rxn15226; gapfilling)
D-Arabinose <=> alpha-D-Ribulose (rxn15227; gapfilling)
beta-Lactose + A <=> 3-Ketolactose + AH2 (rxn15232; gapfilling)
Acetyl-CoA + N-Acetyl-alpha-neuraminate => CoA + N-Acetyl-4-O-acetylneuraminate (rxn15258; gapfilling)
Acetyl-CoA + N-Acetyl-beta-neuraminate => CoA + N-Acetyl-4-O-acetylneuraminate (rxn15259; gapfilling)
Acetyl-CoA + N-Acetyl-alpha-neuraminate => CoA + N-Acetyl-7-O-acetylneuraminate (rxn15260; gapfilling)
Acetyl-CoA + N-Acetyl-beta-neuraminate => CoA + N-Acetyl-7-O-acetylneuraminate (rxn15261; gapfilling)
Acetyl-CoA + N-Acetyl-alpha-neuraminate => CoA + N-Acetyl-9-O-acetylneuraminate (rxn15262; gapfilling)
Acetyl-CoA + N-Acetyl-beta-neuraminate => CoA + N-Acetyl-9-O-acetylneuraminate (rxn15263; gapfilling)
H2O + O2 + beta-D-Glucosamine => H2O2 + H+ + Glucosaminate (rxn15285; gapfilling)
H2O + N-Sulfo-D-glucosamine => Sulfate + beta-D-Glucosamine (rxn15286; gapfilling)
ITP + beta-D-Glucosamine => H+ + IDP + D-Glucosamine phosphate (rxn15287; gapfilling)
dATP + beta-D-Glucosamine => H+ + dADP + D-Glucosamine phosphate (rxn15288; gapfilling)
H2O + NAD + galacturonate <=> NADH + 2 H+ + D-Mucic acid (rxn15291; gapfilling)
Pyruvate + D-3-Amino-isobutanoate <=> L-Alanine + (S)-Methylmalonate semialdehyde (rxn15297; gapfilling)
H2O + Starch => Maltose + Maltodextrin (rxn15300; gapfilling)
UDP-glucose + 3beta-Hydroxysterol <=> UDP + H+ + Sterol 3-beta-D-glucoside (rxn15301; gapfilling)
H2O + Steryl ester <=> 3beta-Hydroxysterol + Fatty acid (rxn15303; gapfilling)
Squalene 2,3-oxide => 3beta-Hydroxysterol (rxn15304; gapfilling)
GDP-glucose + alpha-D-Glucose 6-phosphate <=> GDP + H+ + Trehalose 6-phosphate (rxn15310; gapfilling)
GDP-glucose + beta-D-Glucose 6-phosphate <=> GDP + H+ + Trehalose 6-phosphate (rxn15311; gapfilling)
Prostaglandin H2 + AH2 <=> PGF2a + A (rxn15318; gapfilling)
(R)-Acetoin + alpha-D-Ribose 5-phosphate <=> Acetaldehyde + 1-Deoxy-D-altro-heptulose 7-phosphate (rxn15320; gapfilling)
alpha-Cellobiose + C15602 <=> Cellobiose-1,5-lactone + p-Hydroquinone (rxn15322; gapfilling)
beta-Cellobiose + C15602 <=> Cellobiose-1,5-lactone + p-Hydroquinone (rxn15323; gapfilling)
Acetyl-CoA + D-Carnitine => CoA + O-Acetylcarnitine (rxn15328; gapfilling)
H+ + D-Carnitine => CO2 + 2-Methylcholine (rxn15332; gapfilling)
NADP + (R)-1,2-Propanediol <=> NADPH + H+ + D-Lactaldehyde (rxn15346; gapfilling)
3beta-Hydroxysterol + 1,2-Diacyl-sn-glycerol <=> Glyceride + Steryl ester (rxn15353; gapfilling)
UDP-glucose + (S)-4-Hydroxymandelonitrile <=> UDP + H+ + Taxiphyllin (rxn15358; gapfilling)
L-Cysteine => L-Serine (rxn15366; gapfilling)
D-Cysteine => D-Serine (rxn15367; gapfilling)
HCN + D-Cysteine <=> H+ + H2S + L-3-Cyanoalanine (rxn15370; gapfilling)
2-Oxoglutarate + D-Ornithine <=> L-Glutamate + 2-Oxo-5-aminovalerate (rxn15394; gapfilling)
UDP-xylose + Flavonol 3-O-D-galactoside <=> UDP + H+ + Flavonol 3-O-D-xylosylglycoside (rxn15396; gapfilling)
H2O + 3-Hydroxyisobutyryl-CoA => CoA + H+ + (S)-3-Hydroxyisobutyrate (rxn15401; gapfilling)
H2O + GM3 => LacCer + N-Acetyl-alpha-neuraminate (rxn15404; gapfilling)
H2O + GM3 => LacCer + N-Acetyl-beta-neuraminate (rxn15405; gapfilling)
H2O + GA2 => LacCer + N-Acetyl-beta-D-galactosamine (rxn15406; gapfilling)
H2O + Trihexosylceramide => beta D-Galactose + LacCer (rxn15415; gapfilling)
H2O + Trihexosylceramide => alpha-D-Galactose + LacCer (rxn15416; gapfilling)
3-Oxo-5beta-steroid + A <=> 3-Oxo-delta1-steroid + AH2 (rxn15423; gapfilling)
3-Oxo-5alpha-steroid + A <=> 3-Oxo-delta1-steroid + AH2 (rxn15424; gapfilling)
Maltose + Protein N-pros-phosphohistidine => maltose-6-phosphate + Protein histidine (rxn15449; gapfilling)
H2O + Forssman hapten => Globoside + N-Acetyl-beta-D-galactosamine (rxn15450; gapfilling)
H2O + Globoside => Trihexosylceramide + N-Acetyl-beta-D-galactosamine (rxn15451; gapfilling)
beta-D-Glucose => Sucrose (rxn15452; gapfilling)
alpha-D-Glucose => Sucrose (rxn15453; gapfilling)
L-Inositol + Indole-3-acetyl-beta-1-D-glucose <=> beta-D-Glucose + Indole-3-acetyl-myo-inositol (rxn15456; gapfilling)
L-Inositol + Indole-3-acetyl-beta-1-D-glucose <=> Indole-3-acetyl-myo-inositol + alpha-D-Glucose (rxn15457; gapfilling)
UDP-glucose + DIMBOA <=> UDP + H+ + (2R)-2-beta-D-Glucopyranosyloxy-4-hydroxy-7-methoxy-(2H)-1,4-benzoxazin-3(4H)-one (rxn15476; gapfilling)
ATP + CoA + 3alpha,7alpha,12alpha-Trihydroxy-5beta-cholestanate => PPi + AMP + (25S)-3alpha,7alpha,12alpha-Trihydroxy-5beta-cholestan-26-oyl-CoA (rxn15477; gapfilling)
FAD + (25R)-3alpha,7alpha,12alpha-Trihydroxy-5beta-cholestan-26-oyl-CoA <=> FADH2 + 3alpha,7alpha,12alpha-Trihydroxy-5beta-cholest-24-enoyl-CoA (rxn15479; gapfilling)
FAD + (25S)-3alpha,7alpha,12alpha-Trihydroxy-5beta-cholestan-26-oyl-CoA <=> FADH2 + 3alpha,7alpha,12alpha-Trihydroxy-5beta-cholest-24-enoyl-CoA (rxn15480; gapfilling)
UDP-N-acetyl-D-galactosamine + GM3 <=> UDP + H+ + N-Acetyl-D-galactosaminyl-1,4-beta-N-acetylneuraminyl-2,3-alpha-D-galactosyl-1,4-beta-D-glucosylceramide (rxn15481; gapfilling)
H2O + GM2 => GA2 + N-Acetyl-alpha-neuraminate (rxn15485; gapfilling)
H2O + GM2 => GA2 + N-Acetyl-beta-neuraminate (rxn15486; gapfilling)
H2O + GD1a => GM1 + N-Acetyl-alpha-neuraminate (rxn15487; gapfilling)
H2O + GD1a => GM1 + N-Acetyl-beta-neuraminate (rxn15488; gapfilling)
TPP + (S)-2-Acetolactate <=> Pyruvate + 2-Hydroxyethyl-ThPP (rxn15491; gapfilling)
H2O + Cyanoglycoside => beta-D-Glucose + Cyanohydrin (rxn15501; gapfilling)
H2O + Cyanoglycoside => Cyanohydrin + alpha-D-Glucose (rxn15502; gapfilling)
H+ + 4-(3-Methylbut-2-enyl)-L-tryptophan <=> H2O + Elymoclavine (rxn15512; gapfilling)
H2O + GQ1 => GT1b + N-Acetyl-alpha-neuraminate (rxn15515; gapfilling)
H2O + GQ1 => GT1b + N-Acetyl-beta-neuraminate (rxn15516; gapfilling)
H2O + GT1b => GD1b + N-Acetyl-alpha-neuraminate (rxn15517; gapfilling)
H2O + GT1b => GD1b + N-Acetyl-beta-neuraminate (rxn15518; gapfilling)
NADPH + Acetyl-CoA + H+ + Malonyl-CoA <=> 2 H2O + 2 NADP + 2 CoA + 2 CO2 + Higher fatty acid (rxn15527; gapfilling)
NADPH + 4 H+ + Methylmalonyl-CoA + Acyl-CoA => H2O + NADP + CoA + CO2 + Multi-methyl-branched acyl-CoA (rxn15528; gapfilling)
NADPH + 4 H+ + L-methylmalonyl-CoA + Acyl-CoA => H2O + NADP + CoA + CO2 + Multi-methyl-branched acyl-CoA (rxn15529; gapfilling)
NADH + NADPH + Acetyl-CoA + H+ + Malonyl-CoA <=> H2O + NAD + NADP + CoA + CO2 + Long-chain acyl-CoA (rxn15530; gapfilling)
Phosphate + Lacto-N-biose => D-Galactose 1-phosphate + N-Acetyl-beta-D-glucosamine (rxn15537; gapfilling)
H2O + UDP-N-acetylglucosamine + UDPglucuronate <=> 2 UDP + 2 H+ + Hyaluronate (rxn15538; gapfilling)
2-Inosose => H2O + D-2,3-Diketo 4-deoxy-epi-inositol (rxn15544; gapfilling)
O2 + D-Mannitol => H2O2 + alpha-D-Mannose (rxn15547; gapfilling)
O2 + D-Mannitol => H2O2 + beta-D-Mannose (rxn15548; gapfilling)
Glycine + 2 A <=> CO2 + HCN + 2 AH2 (rxn15549; gapfilling)
Phosphate + Trehalose 6-phosphate => beta-D-Glucose 1-phosphate + alpha-D-Glucose 6-phosphate (rxn15550; gapfilling)
Phosphate + Trehalose 6-phosphate => beta-D-Glucose 1-phosphate + beta-D-Glucose 6-phosphate (rxn15551; gapfilling)
Phosphate + 1,3-beta-Glucan <=> Glucose-1-phosphate (rxn15555; gapfilling)
Phosphate + Cellulose <=> Glucose-1-phosphate (rxn15556; gapfilling)
GDP + Cellulose <=> GDP-glucose (rxn15559; gapfilling)
Phosphate + Maltose => beta-D-Glucose 1-phosphate + alpha-D-Glucose (rxn15560; gapfilling)
ADPglucose <=> ADP + Amylose (rxn15562; gapfilling)
Phosphate + Amylose <=> Glucose-1-phosphate (rxn15563; gapfilling)
Sucrose <=> D-Fructose + Amylose (rxn15565; gapfilling)
Phosphate + CELB => Glucose-1-phosphate + beta-D-Glucose (rxn15566; gapfilling)
Phosphate + CELB => Glucose-1-phosphate + alpha-D-Glucose (rxn15567; gapfilling)
H2O + 2 Glucose-1-phosphate => 2 Phosphate + Maltose (rxn15568; gapfilling)
Sucrose <=> D-Fructose + Dextran (rxn15569; gapfilling)
UDP-galactose + beta-D-Glucose <=> UDP + H+ + LACT (rxn15570; gapfilling)
UDP-galactose + alpha-D-Glucose <=> UDP + H+ + LACT (rxn15571; gapfilling)
Amylose + alpha-D-Glucose <=> Maltose (rxn15572; gapfilling)
UDPgalacturonate <=> UDP + Pectate (rxn15573; gapfilling)
beta-D-Mannosylphosphodecaprenol <=> Decaprenol phosphate + 1,6-alpha-D-Mannosyloligosaccharide (rxn15574; gapfilling)
H2O + Cellulose <=> beta-D-Glucose (rxn15575; gapfilling)
H2O + 1,3-beta-Glucan <=> alpha-D-Glucose (rxn15576; gapfilling)
H2O + Brachiose => 2 alpha-D-Glucose (rxn15577; gapfilling)
H2O + LACT => beta D-Galactose + alpha-D-Glucose (rxn15582; gapfilling)
H2O + 6-Phosphosucrose => alpha-D-Glucose 6-phosphate + beta-D-Fructose (rxn15584; gapfilling)
H2O + CELB => 2 alpha-D-Glucose (rxn15585; gapfilling)
H2O + LACT => beta-D-Glucose + beta D-Galactose (rxn15588; gapfilling)
H2O + Dextrin => Amylose + alpha-D-Glucose (rxn15590; gapfilling)
Dextrin => Maltose + Amylose (rxn15591; gapfilling)
Amylose => Dextran (rxn15593; gapfilling)
Phosphate + Dextrin => Glucose-1-phosphate + Amylose (rxn15594; gapfilling)
Amylose => Dextrin (rxn15595; gapfilling)
H2O + Dextrin <=> alpha-D-Glucose (rxn15596; gapfilling)
H2O + 2 Cellulose <=> CELB (rxn15597; gapfilling)
H2O + Pectate <=> D-Galacturonate (rxn15598; gapfilling)
H2O + Pectate <=> galacturonate (rxn15599; gapfilling)
H2O + 1,3-beta-Glucan <=> beta-D-Glucose (rxn15603; gapfilling)
GLUM => H2O + Chitosan (rxn15605; gapfilling)
beta-D-Glucosamine => H2O + Chitosan (rxn15606; gapfilling)
TPP + Sedoheptulose7-phosphate <=> 2-(1,2-Dihydroxyethyl)-TPP + alpha-D-Ribose 5-phosphate (rxn15640; gapfilling)
NADP + beta D-Galactose <=> NADPH + H+ + D-Galactonolactone (rxn15654; gapfilling)
NADP + alpha-D-Galactose <=> NADPH + H+ + D-Galactonolactone (rxn15655; gapfilling)
NAD + D-Mannitol <=> NADH + H+ + alpha-D-Mannose (rxn15658; gapfilling)
NAD + D-Mannitol <=> NADH + H+ + beta-D-Mannose (rxn15659; gapfilling)
NADP + D-Lactaldehyde <=> NADPH + H+ + 2-Oxopropanal (rxn15660; gapfilling)
H+ + I- + A + 3,3',5'-Triiodo-L-thyronine <=> T4 + AH2 (rxn15663; gapfilling)
NADPH + H+ + C15602 <=> NADP + p-Hydroquinone (rxn15674; gapfilling)
15-cis-Phytoene => 4 H+ + 9,9'-Di-cis-zeta-carotene (rxn15681; gapfilling)
9,9'-Di-cis-zeta-carotene + 2 C15602 <=> 7,9,7',9'-Tetra-cis-lycopene + 2 p-Hydroquinone (rxn15682; gapfilling)